Curated chemical-gene interactions, Comparative Toxicogenomics Database
Organism: Rattus norvegicus

Effects on cell and tissue processes:
- the compound results in increased G protein-coupled acetylcholine receptor signaling pathway, in Ganglia, Spinal, Nociceptors (PMID 26409647)
- the compound results in increased positive regulation of neuronal action potential, in Ganglia, Spinal, Nociceptors (PMID 26409647)
- [the compound results in increased positive regulation of neuronal action potential] which results in increased spike train, in Ganglia, Spinal, Nociceptors (PMID 26409647)
- [Pyridostigmine Bromide co-treated with Permethrin co-treated with Chlorpyrifos] promotes the reaction [the compound results in increased positive regulation of neuronal action potential], in Ganglia, Spinal, Nociceptors (PMID 26409647)
- [Pyridostigmine Bromide co-treated with Permethrin co-treated with Chlorpyrifos] promotes the reaction [[the compound results in increased positive regulation of neuronal action potential] which results in increased spike train], in Ganglia, Spinal, Nociceptors (PMID 26409647)
- the compound results in increased transmission of nerve impulse, in Hippocampus, Neurons, Cells, Cultured (PMID 26348896)
- Valproic Acid inhibits the reaction [the compound results in increased transmission of nerve impulse], in Hippocampus, Neurons, Cells, Cultured (PMID 26348896)
- AKAP5 protein affects the reaction [the compound results in decreased voltage-gated potassium channel activity], in Superior Cervical Ganglion, Neurons (PMID 26348896)
- the compound results in decreased voltage-gated potassium channel activity, in Superior Cervical Ganglion, Neurons (PMID 26348896)
- Valproic Acid inhibits the reaction [the compound results in decreased voltage-gated potassium channel activity], in Superior Cervical Ganglion, Neurons (PMID 26348896)

Compound: oxotremorine M (MeSH C042743)
